Pathway: glycerophospholipid metabolism
Organism: Salmonella enteritidis PT4 (strain P125109)

Class: Membrane lipid metabolism

Member: Glycerol-3-phosphate dehydrogenase [NAD(P)+], gene gpsA (SEN3522), UniProt B5R5D3, EC 1.1.1.94
  dihydroxyacetone phosphate + NADH + H(+) => sn-glycerol 3-phosphate + NAD(+) [RHEA:11092]
  dihydroxyacetone phosphate + NADPH + H(+) => sn-glycerol 3-phosphate + NADP(+) [RHEA:11096]
  Location: Cytoplasm
  Function: Catalyzes the reduction of the glycolytic intermediate dihydroxyacetone phosphate (DHAP) to sn-glycerol 3-phosphate (G3P), the key precursor for phospholipid synthesis.
  Evidence for the pathway: by sequence model
